Lipoprotein biosynthesis (diacylglyceryl transfer) in Coxiella burnetii (strain RSA 331 / Henzerling II)

Class: Protein modification

Member: Phosphatidylglycerol--prolipoprotein diacylglyceryl transferase, gene lgt (COXBURSA331_A1733), UniProt A9N982, EC 2.5.1.145
  L-cysteinyl-[prolipoprotein] + a 1,2-diacyl-sn-glycero-3-phospho-(1'-sn-glycerol) = an S-1,2-diacyl-sn-glyceryl-L-cysteinyl-[prolipoprotein] + sn-glycerol 1-phosphate + H(+) [RHEA:56712]
  Location: Cell inner membrane; Multi-pass membrane protein
  Evidence for the pathway: by sequence model
